Organism: Homo sapiens

Regulation collected from pathway and interaction resources:
PAX6 (Paired box protein Pax-6) activates [this gene product] [SPIKE; PMID 20027618]
TP53 (Cellular tumor antigen p53) activates [this gene product] [SPIKE, Wang; PMID 18431400]
Signalling regulators without a cited paper, each activates [this gene product]: CTNNB1, MED12, TCF7L2 [Wang]
Signalling regulators without a cited paper, each inhibits [this gene product]: HDAC2, MAX, MYC, PTH [Wang]
MSX2 (Homeobox protein MSX-2) represses transcription of [this gene product] [ExTRI, GEREDB, NTNU.Curated, Pavlidis2021; PMID 15841209, 18487199, 25545010]
MYC (Myc proto-oncogene protein) represses transcription of [this gene product] [ExTRI, SIGNOR, TRRUST, DoRothEA confidence D; PMID 17485441, 17964517, 20697356]
ASCL1 (Achaete-scute homolog 1) represses transcription of [this gene product] [Pavlidis2021, SIGNOR, TRRUST, DoRothEA confidence D; PMID 19744316, 23707066]
CTNNB1 (Catenin beta-1) induces transcription of [this gene product] [ORegAnno, TFactS; PMID 15592430, 15592505]
GATA6 (Transcription factor GATA-6) induces transcription of [this gene product] [ExTRI, TRRUST, DoRothEA confidence D; PMID 17068183, 21811562]
MSX1 (Homeobox protein MSX-1) represses transcription of [this gene product] [ExTRI, NTNU.Curated, Pavlidis2021, TRRUST, DoRothEA confidence D; PMID 22455953, 25545010]
TCF7L2 (Transcription factor 7-like 2) induces transcription of [this gene product] [ReMap, TFactS, DoRothEA confidence A; PMID 15592430, 15592505]
TP53 (Cellular tumor antigen p53) induces transcription of [this gene product] [DoRothEA-reviews, ExTRI, GEREDB, RegNetwork, TFactS, TRED, TRRUST, DoRothEA confidence A; PMID 10777218, 15229249]
TWIST1 (Twist-related protein 1) induces transcription of [this gene product] [ExTRI, NTNU.Curated, TRRUST, DoRothEA confidence D; PMID 18453541, 23028063]
AR (Androgen receptor) regulates transcription of [this gene product] [HTRIdb; PMID 20610535]
ATF4 (Cyclic AMP-dependent transcription factor ATF-4) induces transcription of [this gene product] [ExTRI, NTNU.Curated; PMID 21683813]
FOXO1 (Forkhead box protein O1) induces transcription of [this gene product] [TFactS; PMID 16100571]
FOXO3 (Forkhead box protein O3) induces transcription of [this gene product] [TFactS; PMID 16100571]
KLF9 (Krueppel-like factor 9) induces transcription of [this gene product] [ExTRI, NTNU.Curated; PMID 22259059]
LEF1 (Lymphoid enhancer-binding factor 1) induces transcription of [this gene product] [Pavlidis2021; PMID 25545010]
MESP1 (Mesoderm posterior protein 1) induces transcription of [this gene product] [ExTRI, GOA; PMID 18297060]
MSC (Musculin) induces transcription of [this gene product] [TRRUST, DoRothEA confidence D; PMID 19148141]
MYCN (N-myc proto-oncogene protein) represses transcription of [this gene product] [ExTRI, GEREDB, NTNU.Curated; PMID 17643814]
NANOG (Homeobox protein NANOG) induces transcription of [this gene product] [ExTRI, NTNU.Curated, TRRUST, DoRothEA confidence D; PMID 19148141]
NFATC4 (Nuclear factor of activated T-cells, cytoplasmic 4) represses transcription of [this gene product] [GOA; PMID 21880741]
PGR (Progesterone receptor) induces transcription of [this gene product] [ExTRI, NTNU.Curated; PMID 22259059]
POU5F1 (POU domain, class 5, transcription factor 1) represses transcription of [this gene product] [ExTRI, NTNU.Curated, SIGNOR, TRRUST, DoRothEA confidence D; PMID 17068183]
SOX2 (Transcription factor SOX-2) induces transcription of [this gene product] [ExTRI, NTNU.Curated, TRRUST, DoRothEA confidence D; PMID 22015605]
TWIST2 (Twist-related protein 2) induces transcription of [this gene product] [ARACNe-GTEx, TRRUST, DoRothEA confidence D; PMID 18453541]
hsa-miR-335 targets the mRNA of [this gene product] [miRTarBase; PMID 26986081, 31679313]
hsa-miR-373-3p targets the mRNA of [this gene product] [miRTarBase; PMID 22020335, 28337453]
hsa-miR-107 targets the mRNA of [this gene product] [miRTarBase; PMID 34234100]
hsa-miR-29a-3p targets the mRNA of [this gene product] [miRTarBase; PMID 20551325]
hsa-miR-31 targets the mRNA of [this gene product] [miRTarBase; PMID 21048943]
hsa-miR-371;hsa-miR-371-3p targets the mRNA of [this gene product] [miRTarBase; PMID 22020335]
hsa-miR-372-3p targets the mRNA of [this gene product] [miRTarBase; PMID 22020335]
hsa-miR-493-3p targets the mRNA of [this gene product] [miRTarBase; PMID 26799283]
hsa-miR-5584-3p targets the mRNA of [this gene product] [miRTarBase; PMID 38883346]
Small molecules without a cited paper, each acts on [this gene product]: 3385, 60838 [CancerDrugsDB]
Binding partners, no direction known: MDFI [HPRD, IntAct, SPIKE; PMID 16189514, 19060904, 31515488, 16713569]; SMAD9 [HPRD, SPIKE; PMID 15231748, 16189514]

Intercellular roles and location: ecm, extracellular, intracellular, ligand, ligand regulator, secreted
SIGNOR pathways: WNT Signaling
NetPath pathways: Wnt
SignaLink pathways: WNT

Target: DKK1
Identifier: O94907
Protein name: Dickkopf-related protein 1